Reaction: 1,2-Diacyl-sn-glycerol(16:1(9Z)/20:4(5Z,8Z,11Z,14Z)) + Phosphatidylethanolamine(16:0/20:4(5Z,8Z,11Z,14Z)) = Triacylglycerol (16:1(9Z)/20:4(5Z,8Z,11Z,14Z)/20:4(5Z,8Z,11Z,14Z)) + 1-hexadecanoyl-sn-glycero-3-phosphoethanolamine
Not balanced or not checked.
Compounds:
- 1,2-Diacyl-sn-glycerol(16:1(9Z)/20:4(5Z,8Z,11Z,14Z)) (MNXM1091528; biggM:12dgr1619Z204n6)
- Phosphatidylethanolamine(16:0/20:4(5Z,8Z,11Z,14Z)) (MNXM1093852; biggM:pe160204n6)
- Triacylglycerol (16:1(9Z)/20:4(5Z,8Z,11Z,14Z)/20:4(5Z,8Z,11Z,14Z)) (MNXM1094201; biggM:tag1619Z204n6204n6)
- 1-hexadecanoyl-sn-glycero-3-phosphoethanolamine (MNXM32511; chebi:73004), C21H44NO7P, charge 0, SMILES CCCCCCCCCCCCCCCC(=O)OC[C@@H](O)COP(=O)([O-])OCC[NH3+]

The same reaction in each source database:
- BiGG: 1-Acyl-sn-glycero-3-phosphoethanolamine (n-C16:0) + Triacylglycerol (16:1(9Z)/20:4(5Z,8Z,11Z,14Z)/20:4(5Z,8Z,11Z,14Z)) = 1,2-Diacyl-sn-glycerol(16:1(9Z)/20:4(5Z,8Z,11Z,14Z)) + Phosphatidylethanolamine(16:0/20:4(5Z,8Z,11Z,14Z))

Names: Phospholipid: diacylglycerol acyltransferase (16:1(9Z)/20:4(5Z,8Z,11Z,14Z)/20:4(5Z,8Z,11Z,14Z))

Source identifiers: BiGG PLDAGAT_HDE_ARA_ARA_PE_10_c
MetaNetX MNXR161188
